Genetics of Mammalian Circadian Order and Disorder: Implications for Physiology and Disease
The Genetics of Mammalian Circadian Order and Disorder: Implications for Physiology and Disease. Joseph S. Takahashi, et al. Nat Rev Genet. ;9(10):764-775. PMC3758473, F2

The circadian clock mechanism involves transcription-translation feedback loops comprised of a set of core clock genes. In mammals, the circadian clock is composed of a primary negative feedback loop involving the genes, Clock/Npas2, Bmal1, Period1 (Per1), Per2, Cryptochrome1 (Cry1) and Cry2. CLOCK/NPAS2 and BMAL1 are basic helix-loop-helix (bHLH) PAS-domain containing transcription factors that activate transcription of the Per and Cry genes. The resulting PER and CRY proteins heterodimerize, translocate to the nucleus and interact with the CLOCK:BMAL1 complex to inhibit their own transcription. With time, the PER-CRY repressor complex is degraded, and CLOCK:BMAL1 can then activate a new cycle of transcription. The secondary autoregulatory feedback loop is composed of REV-ERBα that is a direct target of CLOCK:BMAL1 transcription activator complex. REV-ERBα feeds back to repress Bmal1 transcription and competes with RORa to bind retinoic acid-related orphan receptor response elements (RREs) in the Bmal1 promoter. In addition to the transcriptional activators and repressors, post-translational modification and degradation of circadian clock proteins are critical steps for determining circadian periodicity. Key kinases for PER (and CRY) phosphorylation are Casein kinase 1δ (CK1δ) and CK1ε. One of the roles for phosphorylation of clock proteins is to target them for polyubiquitination and degradation by the 26S proteosomal pathway. Both β-TCRP1 and FBXL3 E3 ubiquitin ligase complexes have been implicated in targeting the PER and CRY proteins, respectively, for degradation. Figure modified from [permission sought].

Possible Homo sapiens genes, matched automatically to the figure's text: BMAL1, CLOCK, PER2, CRY2, CRY1, FBXL3
